# G protein complex (HDAC5, GNB1, GNG2)

Organism: Bos taurus
Source: CORUM
Cell line: fetal bovine serum
Purification: coimmunoprecipitation; two hybrid
Reference: PMID 16221676

The class II HDAC5 binds to GNB1/GNG2 via itsC-terminal domain. The transcriptional co-repressionactivity is then inhibited.

Subunits (3):
- GNB1 (G protein subunit beta 1): Guanine nucleotide-binding protein G
- GNG2 (G protein subunit gamma 2): Guanine nucleotide-binding protein G
- HDAC5 (histone deacetylase 5): Histone deacetylase

Functions: negative regulation of transcription, DNA-templated; G-protein coupled receptor signaling pathway
